Regulon: GntR1 regulon
Organism: Lactococcus lactis subsp. cremoris SK11
Source: RegPrecise 3
Regulator type: Transcription factor
Size: 5 genes in 3 operons
Method: comparative genomics reconstruction; positions are relative to the first gene's start codon
Biological process: Gluconate utilization
Effector: Gluconate
Regulator family: RpiR
Regulator locus tag: LACR_2498
Regulog: GntR1 - Streptococcaceae

Regulated operons:
- gntR1-ywhA. Site: TTTGTAAAATATTTTCTGA at -291 (score 5.6). Genes: gntR1 (LACR_2498): Gluconate utilization transcriptional regulator GntR, RpiR family; ywhA (LACR_2499): hypothetical protein.
- gntZ1-gntK. Site: TCAGAAAATATTTTACAAA at -96 (score 5.6). Genes: gntZ1 (LACR_2497): 6-phosphogluconate dehydrogenase, decarboxylating (EC 1.1.1.44); gntK (LACR_2496): Gluconokinase (EC 2.7.1.12).
- gntZ2. Site: TATGTAAAACATTTACACA at -98 (score 5.7). Genes: gntZ2 (LACR_0642): 6-phosphogluconate dehydrogenase, decarboxylating (EC 1.1.1.44).
